Pathway figure: Metabolic adaptations after phagocytosis and inflammatory stimulation in macrophages and microglia
Paper: Microglial Corpse Clearance: Lessons From Macrophages. Mar Márquez-Ropero, et al. Front Immunol. 2020;11:506. PMC7135884, F3
Automatic matches of the figure's words to Homo sapiens gene names (unchecked): MTOR, IL16, IL1B

Caption: Metabolic adaptations after phagocytosis and inflammatory stimulation in macrophages and microglia. (A) In macrophages, phagocytosis of β-glucan activates the dectin1-Akt-mTOR-HIF1α pathway triggering metabolic adaptations required for changes in histone acetylation, which contribute to trained immunity. Phagocytosis of apoptotic cells, also triggers metabolic adaptations and increases calcium levels, which through JNK enhance the expression of the damage receptor Draper. Draper overexpression contributes to the migration and phagocytosis of bacteria by macrophages. (B) Microglial cells stimulated with pro- and anti, inflammatory stimuli modulate metabolism in different ways. Moreover, microglial phagocytosis increases the transcription of genes related to metabolism and chromatin remodeling, although the effect of phagocytosis in microglial metabolism and function are still unknown. In italics, key metabolites in trained immunity after β-glucan phagocytosis.
